# GEMM_RNA_motif regulon

Organism: Shewanella denitrificans OS217
Source: RegPrecise 3
Regulator type: RNA regulatory element
Size: 1 genes in 1 operons
Method: comparative genomics reconstruction; positions are relative to the first gene's start codon

Regulated operons:
- Sden_2136. Element: GCTGTGGAAGGCAAA... at -194 (score 61.8). Genes: Sden_2136: Chitinase (EC 3.2.1.14).

Biological process: Second messenger response
Effector: Cyclic diguanylate
Regulator family: RF01051
Regulog: GEMM_RNA_motif - Shewanellaceae
